Left side:
- (9Z)-octadecenoyl-CoA [oleoyl-CoA(4−)]: CHEBI:57387; formula C39H64N7O17P3S, charge -4; SMILES CCCCCCCC/C=C\CCCCCCCC(=O)SCCNC(=O)CCNC(=O)[C@H](O)C(C)(C)COP(=O)([O-])OP(=O)([O-])OC[C@H]1O[C@@H](n2cnc3c(N)ncnc32)[C@H](O)[C@@H]1OP(=O)([O-])[O-]
- H2O [water]: CHEBI:15377; formula H2O, charge 0; SMILES O
Right side:
- (9Z)-octadecenoate [oleate]: CHEBI:30823; formula C18H33O2, charge -1; SMILES CCCCCCCC/C=C\CCCCCCCC(=O)[O-]
- CoA [coenzyme A(4−)]: CHEBI:57287; formula C21H32N7O16P3S, charge -4; SMILES CC(C)(COP(=O)([O-])OP(=O)([O-])OC[C@H]1O[C@@H](n2cnc3c(N)ncnc32)[C@H](O)[C@@H]1OP(=O)([O-])[O-])[C@@H](O)C(=O)NCCC(=O)NCCS
- H(+) [hydron]: CHEBI:15378; formula H, charge 1; SMILES [H+]
Reaction SMILES (left to right): CCCCCCCC/C=C\CCCCCCCC(=O)SCCNC(=O)CCNC(=O)[C@H](O)C(C)(C)COP(=O)([O-])OP(=O)([O-])OC[C@H]1O[C@@H](N2C=NC3=C2N=CN=C3N)[C@H](O)[C@@H]1OP(=O)([O-])[O-].[H]O[H]>>CCCCCCCC/C=C\CCCCCCCC(=O)[O-].CC(C)(COP(=O)([O-])OP(=O)([O-])OC[C@H]1O[C@@H](N2C=NC3=C2N=CN=C3N)[C@H](O)[C@@H]1OP(=O)([O-])[O-])[C@@H](O)C(=O)NCCC(=O)NCCS.[H+]
Status: approved, chemically balanced.

Enzymes curated in Swiss-Prot (31 proteins, 10 organisms):
- Arabidopsis thaliana (Mouse-ear cress): ACH2, Acyl-CoA hydrolase 2 (F4HU51; physiological direction left-to-right; experimental; PMID:14660652)
- Escherichia coli (strain K12): tesA, Thioesterase 1/protease 1/lysophospholipase L1 (P0ADA1; physiological direction left-to-right; experimental; PMID:4554913); tesB, Acyl-CoA thioesterase 2 (P0AGG2; physiological direction left-to-right; experimental; PMID:18702504); fadM, Long-chain acyl-CoA thioesterase FadM (P77712; physiological direction left-to-right; experimental; PMID:18576672)
- Homo sapiens (Human): ACOT7, Cytosolic acyl coenzyme A thioester hydrolase (O00154; physiological direction left-to-right; curator inference; PMID:10578051); ACOT8, Acyl-coenzyme A thioesterase 8 (O14734; physiological direction left-to-right; by similarity); ACOT2, Acyl-coenzyme A thioesterase 2, mitochondrial (P49753; physiological direction left-to-right; experimental; PMID:16940157); THEM4, Acyl-coenzyme A thioesterase THEM4 (Q5T1C6; physiological direction left-to-right; experimental; PMID:19453107); ACOT1, Acyl-coenzyme A thioesterase 1 (Q86TX2; physiological direction left-to-right; experimental; PMID:16940157); THEM5, Acyl-coenzyme A thioesterase THEM5 (Q8N1Q8; physiological direction left-to-right; experimental; PMID:22586271); ACOT4, Peroxisomal succinyl-coenzyme A thioesterase (Q8N9L9; physiological direction left-to-right; experimental; PMID:16940157); ACOT13, Acyl-coenzyme A thioesterase 13 (Q9NPJ3; physiological direction left-to-right; experimental; PMID:19170545)
- Mus musculus (Mouse): Acot1, Acyl-coenzyme A thioesterase 1 (O55137; physiological direction left-to-right; experimental; PMID:11694534); Acot8, Acyl-coenzyme A thioesterase 8 (P58137; physiological direction left-to-right; experimental; PMID:11673457); Them4, Acyl-coenzyme A thioesterase THEM4 (Q3UUI3; physiological direction left-to-right; by similarity); Acot5, Acyl-coenzyme A thioesterase 5 (Q6Q2Z6; physiological direction left-to-right; experimental; PMID:16940157, PMID:15007068); Acot7, Cytosolic acyl coenzyme A thioester hydrolase (Q91V12; physiological direction left-to-right; by similarity); Them5, Acyl-coenzyme A thioesterase THEM5 (Q9CQJ0; physiological direction left-to-right; by similarity); Acot13, Acyl-coenzyme A thioesterase 13 (Q9CQR4; physiological direction left-to-right; experimental; PMID:19405909); Acot3, Acyl-coenzyme A thioesterase 3 (Q9QYR7; physiological direction left-to-right; experimental; PMID:15007068, PMID:16940157); Acot2, Acyl-coenzyme A thioesterase 2, mitochondrial (Q9QYR9; physiological direction left-to-right; experimental; PMID:25114170)
- Rattus norvegicus (Rat): Acot2, Acyl-coenzyme A thioesterase 2, mitochondrial (O55171; physiological direction left-to-right; by similarity); Acot1, Acyl-coenzyme A thioesterase 1 (O88267; physiological direction left-to-right; by similarity); Them4, Acyl-coenzyme A thioesterase THEM4 (Q566R0; physiological direction left-to-right; by similarity); Acot7, Cytosolic acyl coenzyme A thioester hydrolase (Q64559; physiological direction left-to-right; experimental; PMID:7906114); Acot8, Acyl-coenzyme A thioesterase 8 (Q8VHK0; physiological direction left-to-right; by similarity)
- Bos taurus (Bovine): THEM4, Acyl-coenzyme A thioesterase THEM4 (A1A4L1; physiological direction left-to-right; by similarity)
- Escherichia coli O157:H7: tesB, Acyl-CoA thioesterase 2 (P0AGG3; physiological direction left-to-right; by similarity)
- Escherichia coli O6:H1 (strain CFT073 / ATCC 700928 / UPEC): tesA, Thioesterase 1/protease 1/lysophospholipase L1 (P0ADA2; physiological direction left-to-right; by similarity)
- Pongo abelii (Sumatran orangutan) (Pongo pygmaeus abelii): ACOT13, Acyl-coenzyme A thioesterase 13 (Q5R833; physiological direction left-to-right; by similarity)
- Xenopus laevis (African clawed frog): them4, Acyl-coenzyme A thioesterase THEM4 (Q6GLK2; physiological direction left-to-right; by similarity)

Literature: PMID:16940157, PMID:18576672, PMID:4554913, PMID:7906114, PMID:19453107, PMID:22586271, PMID:11673457

These participants make up RHEA:40139: (9Z)-octadecenoyl-CoA + H2O = (9Z)-octadecenoate + CoA + H(+)
Gene Ontology function: GO:0052816 long-chain fatty acyl-CoA hydrolase activity
Cross-references: MetaCyc RXN-9666
Specific form of: a long-chain fatty acyl-CoA + H2O = a long-chain fatty acid + CoA + H(+) (RHEA:67680)
